Synaptosomal-associated protein 25 (gene SNAP25, UniProt P60880, HMDBP02940, locus 20p12-p11.2); also called SNAP-25, SUP, Super protein, Synaptosomal-associated 25 kDa protein

Organism: Homo sapiens
Location: Cell membrane; Lipid-anchor; Cytoplasm; perinuclear region; Cell junction; synapse; synaptosome
General function: Involved in neurotransmitter uptake
Specific function: t-SNARE involved in the molecular regulation of neurotransmitter release. May play an important role in the synaptic function of specific neuronal systems. Associates with proteins involved in vesicle docking and membrane fusion. Regulates plasma membrane recycling through its interaction with CENPF
Domains: SNAP-25 (PF00835), SNARE (PF05739)

Associated metabolites
Fe2+

References
PMID 14702039, PMID 15489334, PMID 11780052, PMID 8760387, PMID 8112622, PMID 8056350, PMID 18375205, PMID 11832227